Relations of Homo sapiens NPSR1-AS1 in Comparative Toxicogenomics Database, through Pathway Commons
Pathway Commons computed the links between genes from records about chemicals. Many just mean that two genes share a chemical or a treatment in the cited papers.

NPSR1-AS1 is affected by 4,4'-sulfonyldiphenol [PMID 30616060]; Aflatoxin B2 alpha [PMID 30157460]; CGP 52608 [PMID 28238834]; Lasiocarpine [PMID 32234424]; O-methyleugenol [PMID 32234424]; aflatoxin B1 [PMID 32234424]; benzo[a]pyrene [PMID 32234424]; birabresib [PMID 35486664]; dicrotophos [PMID 28302478]; propofol [PMID 35238236].
NPSR1-AS1 is in a complex with RORA.